MNXR159764: Carbamoylputrescine transport via ABC system periplasm

Reaction: N-carbamoylputrescine [side 1] + H(+) [side 1] + ADP [side 1] + phosphate [side 1] = N-carbamoylputrescine [side 2] + ATP [side 1] + H2O [side 1]
Mass and charge balanced. Transport between compartments.
Compounds:
- N-carbamoylputrescine (MNXM1243; chebi:58318), C5H14N3O, charge 1, SMILES NC(=O)NCCCC[NH3+]
- H(+) (MNXM1; mnx:PROTON), H, charge 1, SMILES [H+]
- ADP (MNXM40333; chebi:456216), C10H12N5O10P2, charge -3, SMILES NC1=NC=NC2=C1N=CN2[C@@H]1O[C@H](COP(=O)([O-])OP(=O)([O-])[O-])[C@@H](O)[C@H]1O
- phosphate (MNXM9; chebi:43474), HO4P, charge -2, SMILES [H]OP(=O)([O-])[O-]
- ATP (MNXM3; chebi:30616), C10H12N5O13P3, charge -4, SMILES NC1=NC=NC2=C1N=CN2[C@@H]1O[C@H](COP(=O)([O-])OP(=O)([O-])OP(=O)([O-])[O-])[C@@H](O)[C@H]1O
- H2O (WATER; mnx:WATER), H2O, charge 0, SMILES [H]O[H]

The same reaction in each source database:
- BiGG NCBMPTSabcpp (Carbamoylputrescine transport via ABC system periplasm): ADP C10H12N5O10P2 [cytosol] + H+ [cytosol] + Phosphate [cytosol] + N-Carbamoylputrescine [cytosol] = ATP C10H12N5O13P3 [cytosol] + H2O H2O [cytosol] + N-Carbamoylputrescine [periplasm]
